Compound: 8-Geranylumbelliferone
KEGG compound C21495

[Properties]
  Formula: C19H22O3
  Exact mass: 298.1569
  Mol weight: 298.38

[Reactions]
  Geranyl diphosphate + Umbelliferone <=> Diphosphate + 8-Geranylumbelliferone (R11602, EC 2.5.1.138)

[Cross-references]
  PubChem: 333497478
  ChEBI: 134358
